Compound: [alpha-Tubulin]-N6-acetyl-L-lysine
KEGG compound C04149

[Properties]
Formula: C9H15N3O3R2

[Reactions]
Acetyl-CoA + [alpha-Tubulin]-L-lysine <=> CoA + [alpha-Tubulin]-N6-acetyl-L-lysine (R04192, EC 2.3.1.108)

[Comment]
Generic compound in reaction hierarchy

[Cross-references]
PubChem: 6834
